Reaction: octadecanoyl-CoA (MNXM1104352) + NADP(+) (MNXM5) = trans-2-C18-CoA (MNXM5957) + NADPH (MNXM738702)
Not balanced or not checked.
Compounds:
- octadecanoyl-CoA (MNXM1104352; chebi:57394), C39H66N7O17P3S, charge -4, SMILES CCCCCCCCCCCCCCCCCC(=O)SCCNC(=O)CCNC(=O)[C@H](O)C(C)(C)COP(=O)([O-])OP(=O)([O-])OC[C@H]1O[C@@H](N2C=NC3=C2N=CN=C3N)[C@H](O)[C@@H]1OP(=O)([O-])[O-]
- NADP(+) (MNXM5; chebi:58349), C21H25N7O17P3, charge -3, SMILES NC(=O)C1=CC=C[N+]([C@@H]2O[C@H](COP(=O)([O-])OP(=O)([O-])OC[C@H]3O[C@@H](N4C=NC5=C4N=CN=C5N)[C@H](OP(=O)([O-])[O-])[C@@H]3O)[C@@H](O)[C@H]2O)=C1
- trans-2-C18-CoA (MNXM5957; seedM:cpd16836)
- NADPH (MNXM738702; chebi:57783), C21H26N7O17P3, charge -4, SMILES NC(=O)C1=CN([C@@H]2O[C@H](COP(=O)([O-])OP(=O)([O-])OC[C@H]3O[C@@H](N4C=NC5=C4N=CN=C5N)[C@H](OP(=O)([O-])[O-])[C@@H]3O)[C@@H](O)[C@H]2O)C=CC1

The same reaction in each source database:
- ModelSEED: NADPH + H+ + trans-2-C18-CoA = NADP + octadecanoyl-CoA

Names: Enoyl reductase TSC13; TSC13_3

Source identifiers: ModelSEED rxn13101
MetaNetX MNXR137356
